MNXR160957: Phospholipase A2 (20:5(5Z,8Z,11Z,14Z,17Z)/22:6(4Z,7Z,10Z,13Z,16Z,19Z)) (phosphatidylethanolamine)

Reaction: 1-20:5(5Z,8Z,11Z,14Z,17Z)-2-lysophosphatidylethanolamine + (4Z,7Z,10Z,13Z,16Z,19Z)-docosahexaenoate = Phosphatidylethanolamine(20:5(5Z,8Z,11Z,14Z,17Z)/22:6(4Z,7Z,10Z,13Z,16Z,19Z)) + H2O
Not balanced or not checked.

The same reaction in each source database:
- BiGG PLA2PE_EPA_DHA_c (Phospholipase A2 (20:5(5Z,8Z,11Z,14Z,17Z)/22:6(4Z,7Z,10Z,13Z,16Z,19Z)) (phosphatidylethanolamine)): H+ + Cervonic acid, C22:6 n-3 + 1-20:5(5Z,8Z,11Z,14Z,17Z)-2-lysophosphatidylethanolamine = H2O H2O + Phosphatidylethanolamine(20:5(5Z,8Z,11Z,14Z,17Z)/22:6(4Z,7Z,10Z,13Z,16Z,19Z))
